# hsa-miR-125b-2-3p

Organism: Homo sapiens
Source: DIANA-TarBase

Experimentally supported targets (111):
- KLF13 (KLF transcription factor 13)
- FAM241A (family with sequence similarity 241 member A)
- DAZAP1 (DAZ associated protein 1)
- YME1L1 (YME1 like 1 ATPase)
- MME (membrane metalloendopeptidase)
- DLC1 (DLC1 Rho GTPase activating protein)
- WEE1 (WEE1 G2 checkpoint kinase)
- NBEAL1 (neurobeachin like 1)
- TOMM20 (translocase of outer mitochondrial membrane 20)
- HACL2 (2-hydroxyacyl-CoA lyase 2)
- NUP155 (nucleoporin 155)
- PPIL1 (peptidylprolyl isomerase like 1)
- NPTN (neuroplastin)
- DNAJC21 (DnaJ heat shock protein family (Hsp40) member C21)
- TRIP12 (thyroid hormone receptor interactor 12)
- ZDHHC6 (zDHHC palmitoyltransferase 6)
- CDC25B (cell division cycle 25B)
- ITGB1 (integrin subunit beta 1)
- NFXL1 (nuclear transcription factor, X-box binding like 1)
- TRAF5 (TNF receptor associated factor 5)
- DAZAP2 (DAZ associated protein 2)
- PRP4K (pre-mRNA processing factor kinase PRP4K)
- SLC20A1 (solute carrier family 20 member 1)
- RBBP6 (RB binding protein 6, ubiquitin ligase)
- ERN1 (endoplasmic reticulum to nucleus signaling 1)
- POLI (DNA polymerase iota)
- LPP (LIM domain containing preferred translocation partner in lipoma)
- BTG2 (BTG anti-proliferation factor 2)
- C1orf52 (chromosome 1 open reading frame 52)
- VEGFC (vascular endothelial growth factor C)
- CCNT1 (cyclin T1)
- C5orf22 (chromosome 5 open reading frame 22)
- CHST9 (carbohydrate sulfotransferase 9)
- ALCAM (activated leukocyte cell adhesion molecule)
- CEMIP (cell migration inducing hyaluronidase 1)
- AKAP10 (A-kinase anchoring protein 10)
- B4GALT5 (beta-1,4-galactosyltransferase 5)
- CDC50A (cell division cycle 50 P4-ATPase accessory subunit A)
- ZFP36L2 (ZFP36 like 2 zinc finger CCCH-type)
- ZCCHC2 (zinc finger CCHC-type containing 2)
- SLC25A32 (solute carrier family 25 member 32)
- ARHGEF12 (Rho guanine nucleotide exchange factor 12)
- CLTC (clathrin heavy chain)
- SLC43A2 (solute carrier family 43 member 2)
- ARFIP1 (ARF interacting protein 1)
- ELOA (elongin A)
- PFDN4 (prefoldin subunit 4)
- C8orf58 (chromosome 8 open reading frame 58)
- ITGBL1 (integrin subunit beta like 1)
- TASOR (transcription activation suppressor)
- GLYR1 (glyoxylate reductase 1 homolog)
- NCOA4 (nuclear receptor coactivator 4)
- TBL1XR1 (TBL1X/Y related 1)
- KLF10 (KLF transcription factor 10)
- S100PBP (S100P binding protein)
- PRKCE (protein kinase C epsilon)
- LAMB1 (laminin subunit beta 1)
- LRP1 (LDL receptor related protein 1)
- SURF4 (surfeit 4)
- G3BP1 (G3BP stress granule assembly factor 1)
- IMMT (inner membrane mitochondrial protein)
- ZBTB41 (zinc finger and BTB domain containing 41)
- PRKAR1A (protein kinase cAMP-dependent type I regulatory subunit alpha)
- DEGS1 (delta 4-desaturase, sphingolipid 1)
- CLIP4 (CAP-Gly domain containing linker protein family member 4)
- GMFB (glia maturation factor beta)
- PTMA (prothymosin alpha)
- SUMO1 (small ubiquitin like modifier 1)
- GOLPH3 (golgi phosphoprotein 3)
- RBM5 (RNA binding motif protein 5)
- TP53INP2 (tumor protein p53 inducible nuclear protein 2)
- SFPQ (splicing factor proline and glutamine rich)
- ZNF512B (zinc finger protein 512B)
- NDUFS1 (NADH:ubiquinone oxidoreductase core subunit S1)
- FHL2 (four and a half LIM domains 2)
- NAV2 (neuron navigator 2)
- PTEN (phosphatase and tensin homolog)
- SEC24B (SEC24 homolog B, COPII component)
- KBTBD7 (kelch repeat and BTB domain containing 7)
- WSB1 (WD repeat and SOCS box containing 1)
- BAZ1B (bromodomain adjacent to zinc finger domain 1B)
- NRP1 (neuropilin 1)
- MDH1 (malate dehydrogenase 1)
- NREP (neuronal regeneration related protein)
- LRPPRC (leucine rich pentatricopeptide repeat containing)
- GNB4 (G protein subunit beta 4)
- HCCS (holocytochrome c synthase)
- DIP2C (DIP2 acetate--CoA ligase C (putative))
- GNB1 (G protein subunit beta 1)
- BOD1L1 (biorientation of chromosomes in cell division 1 like 1)
- HCFC1 (host cell factor C1)
- SLK (STE20 like kinase)
- RHOA (ras homolog family member A)
- DSEL (dermatan sulfate epimerase like)
- SH3PXD2A (SH3 and PX domains 2A)
- PTGS2 (prostaglandin-endoperoxide synthase 2)
- ZFP36L1 (ZFP36 like 1 zinc finger CCCH-type)
- BCL2L11 (BCL2 like 11)
- NPNT (nephronectin)
- ADAM10 (ADAM metallopeptidase domain 10)
- CCNL2 (cyclin L2)
- FAS (Fas cell surface death receptor)
- ADCYAP1 (adenylate cyclase activating polypeptide 1)
- EDEM1 (ER degradation enhancing alpha-mannosidase like protein 1)
- RALB (RAS like proto-oncogene B)
- CDK19 (cyclin dependent kinase 19)
- ATP13A3 (ATPase 13A3)
- HNRNPH1 (heterogeneous nuclear ribonucleoprotein H1)
- FOXP1 (forkhead box P1)
- CSTB (cystatin B)
- HERC3 (HECT and RLD domain containing E3 ubiquitin protein ligase 3)
